Lipopolysaccharide biosynthesis in Shewanella amazonensis (strain ATCC BAA-1098 / SB2B)

Class: Bacterial outer membrane biogenesis

Member: 2-dehydro-3-deoxyphosphooctonate aldolase, gene kdsA (Sama_2561), UniProt A1S8Q7, EC 2.5.1.55
  D-arabinose 5-phosphate + phosphoenolpyruvate + H2O = 3-deoxy-alpha-D-manno-2-octulosonate-8-phosphate + phosphate [RHEA:14053]
  Location: Cytoplasm
  Evidence for the pathway: by sequence model
Member: 8-amino-3,8-dideoxy-manno-octulosonate cytidylyltransferase, gene kdsB (Sama_1639), UniProt A1S639, EC 2.7.7.90
  8-amino-3,8-dideoxy-alpha-D-manno-octulosonate + CTP = CMP-8-amino-3,8-dideoxy-alpha-D-manno-oct-2-ulosonate + diphosphate [RHEA:49284]
  Location: Cytoplasm
  Function: Activates KDO8N (a required 8-carbon sugar) for incorporation into bacterial lipopolysaccharide in the Shewanella genus.
  Evidence for the pathway: by sequence model
